Organism: Homo sapiens

Regulation collected from pathway and interaction resources:
S100A1 (Protein S100-A1) acts on [this gene product] [CellTalkDB; PMID 22451665]
Signalling regulators without a cited paper, each acts on [this gene product]: ATM [SPIKE]
PAX6 (Paired box protein Pax-6) represses transcription of [this gene product] [ExTRI, Pavlidis2021; PMID 23342162, 24623969]
AR (Androgen receptor) regulates transcription of [this gene product] [HTRIdb; PMID 20610535]
FOXP3 (Forkhead box protein P3) regulates transcription of [this gene product] [HTRIdb; PMID 20554955]
hsa-miR-204-3p targets the mRNA of [this gene product] [ncRDeathDB; PMID 25517751]
hsa-miR-204-5p targets the mRNA of [this gene product] [miRTarBase, ncRDeathDB; PMID 25517751]
105074 acts on [this gene product] [Guide2Pharma; PMID 18978782]
5280335 acts on [this gene product] [Guide2Pharma; PMID 15550678]
6438166 acts on [this gene product] [Guide2Pharma; PMID 15550678]
73755084 acts on [this gene product] [Guide2Pharma; PMID 20735426]
91486 acts on [this gene product] [Guide2Pharma; PMID 15550678]

Intercellular roles and location: intracellular, ion channel, plasma membrane, receptor, transmembrane, transporter

Target: TRPM3
Identifier: Q9HCF6
Protein name: Transient receptor potential cation channel subfamily M member 3